Tumor suppressor p53 and its signaling pathway
Tumor suppressor p53 and its mutants in cancer metabolism. Juan Liu, et al. Cancer Lett. ;356(2):197-203. PMC4069248, F1

Tumor suppressor p53 and its signaling pathway. In unstressed cells, p53 protein is kept at a low level by different negative regulators, including E3 ubiquitin ligases MDM2, Cop1 and Pirh2. In response to a wild variety of stress signals, p53 is activated and accumulated in cells. The activated p53 then binds to p53 responsive elements (p53 REs) in its target genes to transcriptionally regulate their expression, which in turn regulates various biological processes, including cell cycle arrest, DNA repair, apoptosis, senescence and metabolism.

Candidate Homo sapiens genes, from OCR of the figure and alias matching: COP1, RCHY1, TP53, MDM2
